MNXR179835: R_R05983_c

Reaction: UDP + (GlcNAc)3(Man)5(Asn)1 = UDP-N-acetyl-alpha-D-glucosamine + (GlcNAc)2(Man)5(Asn)1
Not balanced or not checked.
Compounds:
- UDP (MNXM1102128; chebi:58223), C9H11N2O12P2, charge -3, SMILES O=C1C=CN([C@@H]2O[C@H](COP(=O)([O-])OP(=O)([O-])[O-])[C@@H](O)[C@H]2O)C(=O)N1
- (GlcNAc)3(Man)5(Asn)1 (MNXM728414; seedM:cpd21510)
- UDP-N-acetyl-alpha-D-glucosamine (MNXM1104529; chebi:57705), C17H25N3O17P2, charge -2, SMILES CC(=O)N[C@H]1[C@@H](OP(=O)([O-])OP(=O)([O-])OC[C@H]2O[C@@H](N3C=CC(=O)NC3=O)[C@H](O)[C@@H]2O)O[C@H](CO)[C@@H](O)[C@@H]1O
- (GlcNAc)2(Man)5(Asn)1 (MNXM174084; seedM:cpd21509)

The same reaction in each source database:
- ModelSEED rxn31492 (R_R05983_c): UDP-N-acetylglucosamine + (GlcNAc)2(Man)5(Asn)1 = UDP + (GlcNAc)3(Man)5(Asn)1
